Organism: Sulfurisphaera tokodaii (strain DSM 16993 / JCM 10545 / NBRC 100140 / 7) (Sulfolobus tokodaii)

Sub-pathway: 5-aminolevulinate from L-glutamyl-tRNA(Glu)
Step 1 of 2: Glutamyl-tRNA reductase, gene hemA (STK_02120), UniProt Q976H4, EC 1.2.1.70
  (S)-4-amino-5-oxopentanoate + tRNA(Glu) + NADP(+) = L-glutamyl-tRNA(Glu) + NADPH + H(+) [RHEA:12344]
  Function: Catalyzes the NADPH-dependent reduction of glutamyl-tRNA(Glu) to glutamate 1-semialdehyde (GSA).
  Evidence for the pathway: by sequence model
Step 2 of 2: Glutamate-1-semialdehyde 2,1-aminomutase, gene hemL (STK_02150), UniProt Q976H2, EC 5.4.3.8
  (S)-4-amino-5-oxopentanoate = 5-aminolevulinate [RHEA:14265]
  Cofactors: pyridoxal 5'-phosphate
  Location: Cytoplasm

Sub-pathway: coproporphyrinogen-III from 5-aminolevulinate
Step 2 of 4: Probable porphobilinogen deaminase, gene hemC (STK_02170), UniProt Q976H1, EC 2.5.1.61
  4 porphobilinogen + H2O = hydroxymethylbilane + 4 NH4(+) [RHEA:13185]
  Cofactors: dipyrromethane
  Function: Tetrapolymerization of the monopyrrole PBG into the hydroxymethylbilane pre-uroporphyrinogen in several discrete steps.
  Evidence for the pathway: by sequence model

Pathway: protoporphyrin-IX biosynthesis (porphyrin-containing compound metabolism) in Sulfurisphaera tokodaii (strain DSM 16993 / JCM 10545 / NBRC 100140 / 7) (Sulfolobus tokodaii).
